MNXR101839: Beta-N-acetylhexosaminidase A, lysosomal

Reaction: N-acetyl-D-glucosamine + sulfate + Keratan sulfate I, degradation product 20 = Keratan sulfate I, degradation product 18 + 2 H2O
Not balanced or not checked.

The same reaction in each source database:
- BiGG NACHEXA13ly (Beta-N-acetylhexosaminidase A, lysosomal): N-Acetyl-D-glucosamine + H+ + Keratan sulfate I, degradation product 20 + Sulfate = 2 H2O H2O + Keratan sulfate I, degradation product 18
